Pathway figure: The bone morphogenetic protein (BMP) signaling pathway and the regulation of miRNA levels
Paper: Functions of the bone morphogenetic protein signaling pathway through microRNAs (Review). AKIKO HATA, et al. Int J Mol Med. 2015 Mar;35(3):563-568. PMC6904101, F1
Possible Homo sapiens genes, matched automatically to the figure's text: SMAD1, SMAD2, SMAD3, SMAD4, SMAD5, SMAD6, SMAD7, SMAD9

Caption: The bone morphogenetic protein (BMP) signaling pathway and the regulation of miRNA levels. BMP ligands induce the phosphorylation and translocation of Smads into the nucleus. The transcription of miRNAs or post-transcriptional miRNA processing is modulated by Smads. This regulation of miRNA levels is implicated in BMP signaling-mediated phenomena, such as vascular smooth muscle cell (VSMC) differentiation, osteogenesis and neurogenesis.
